Reaction: (2Z,6Z)-farnesyl diphosphate lyase (cyclizing;(+)-endo-beta-bergamotene-forming)
KEGG reaction R09609

Equation
2-cis,6-cis-Farnesyl diphosphate <=> (+)-endo-beta-Bergamotene + Diphosphate

Compounds
- Diphosphate (C00013, H4P2O7)
- (+)-endo-beta-Bergamotene (C19737, C15H24)
- 2-cis,6-cis-Farnesyl diphosphate (C19760, C15H28O7P2)

Substrate-product pairs
- (+)-endo-beta-Bergamotene / 2-cis,6-cis-Farnesyl diphosphate (RC02579)

Enzymes
- (+)-endo-beta-bergamotene synthase [(2Z,6Z)-farnesyl diphosphate cyclizing] (EC 4.2.3.53)

Cross-references
- RHEA: 30470
